Left side:
- 1'-[1,2-diacyl-sn-glycero-3-phospho],3'-[1-acyl-sn-glycero-3-phospho]-glycerol [2-monolysocardiolipin(2−)]: CHEBI:64743; formula C12H17O16P2R3, charge -2; SMILES [1*]C(=O)OC[C@H](COP(=O)([O-])OCC(O)COP(=O)([O-])OC[C@H](O)COC([3*])=O)OC([2*])=O
- H2O [water]: CHEBI:15377; formula H2O, charge 0; SMILES O
Right side:
- 1',3'-bis-[1-acyl-sn-glycero-3-phospho]-glycerol [2,2'-dilysocardiolipin(2−)]: CHEBI:75137; formula C11H18O15P2R2, charge -2; SMILES *C(=O)OC[C@@H](O)COP(=O)([O-])OCC(O)COP(=O)([O-])OC[C@H](O)COC(*)=O
- a fatty acid [fatty acid anion]: CHEBI:28868; formula CO2R, charge -1; SMILES *C(=O)[O-]
- H(+) [hydron]: CHEBI:15378; formula H, charge 1; SMILES [H+]
Reaction SMILES (left to right): [1*]C(=O)OC[C@H](COP(=O)([O-])OCC(O)COP(=O)([O-])OC[C@H](O)COC([3*])=O)OC([2*])=O.[H]O[H]>>*C(=O)OC[C@@H](O)COP(=O)([O-])OCC(O)COP(=O)([O-])OC[C@H](O)COC(*)=O.*C(=O)[O-].[H+]
Status: approved, chemically balanced.

Literature: PMID:23533611

These participants make up RHEA:44616: 1'-[1,2-diacyl-sn-glycero-3-phospho],3'-[1-acyl-sn-glycero-3-phospho]-glycerol + H2O = 1',3'-bis-[1-acyl-sn-glycero-3-phospho]-glycerol + a fatty acid + H(+)
General form of 1 reaction(s):
- 1'-[1,2-di-(9Z-octadecenoyl)-sn-glycero-3-phospho]-3'-[1-(9Z-octadecenoyl)-sn-glycero-3-phospho]-glycerol + H2O = 1',3'-bis-[1-(9Z-octadecenoyl)-sn-glycero-3-phospho]-glycerol + (9Z)-octadecenoate + H(+) (RHEA:40467)
